Organism: Mycobacterium marinum (strain ATCC BAA-535 / M)

Member: Phospho-N-acetylmuramoyl-pentapeptide-transferase, gene mraY (MMAR_3196), UniProt B2HGR9, EC 2.7.8.13
  UDP-N-acetyl-alpha-D-muramoyl-L-alanyl-gamma-D-glutamyl-meso-2,6-diaminopimeloyl-D-alanyl-D-alanine + di-trans,octa-cis-undecaprenyl phosphate = di-trans,octa-cis-undecaprenyl diphospho-N-acetyl-alpha-D-muramoyl-L-alanyl-D-glutamyl-meso-2,6-diaminopimeloyl-D-alanyl-D-alanine + UMP [RHEA:28386]
  Cofactors: Mg(2+)
  Location: Cell inner membrane; Multi-pass membrane protein
  Evidence for the pathway: by sequence model
Member: UDP-N-acetylenolpyruvoylglucosamine reductase, gene murB (MMAR_0808), UniProt B2HQU8, EC 1.3.1.98
  UDP-N-acetyl-alpha-D-muramate + NADP(+) = UDP-N-acetyl-3-O-(1-carboxyvinyl)-alpha-D-glucosamine + NADPH + H(+) [RHEA:12248]
  Cofactors: FAD
  Location: Cytoplasm
  Evidence for the pathway: by sequence model
Member: UDP-N-acetylmuramate--L-alanine ligase, gene murC (MMAR_3192), UniProt B2HGR5, EC 6.3.2.8
  UDP-N-acetyl-alpha-D-muramate + L-alanine + ATP = UDP-N-acetyl-alpha-D-muramoyl-L-alanine + ADP + phosphate + H(+) [RHEA:23372]
  Location: Cytoplasm
  Function: Cell wall formation.
  Evidence for the pathway: by sequence model
Member: UDP-N-acetylglucosamine--N-acetylmuramyl-(pentapeptide) pyrophosphoryl-undecaprenol N-acetylglucosamine transferase, gene murG (MMAR_3193), UniProt B2HGR6, EC 2.4.1.227
  di-trans,octa-cis-undecaprenyl diphospho-N-acetyl-alpha-D-muramoyl-L-alanyl-D-glutamyl-meso-2,6-diaminopimeloyl-D-alanyl-D-alanine + UDP-N-acetyl-alpha-D-glucosamine = di-trans,octa-cis-undecaprenyl diphospho-[N-acetyl-alpha-D-glucosaminyl-(1->4)]-N-acetyl-alpha-D-muramoyl-L-alanyl-D-glutamyl-meso-2,6-diaminopimeloyl-D-alanyl-D-alanine + UDP + H(+) [RHEA:31227]
  Location: Cell inner membrane; Peripheral membrane protein; Cytoplasmic side
  Evidence for the pathway: by sequence model
Member: Glutamate racemase, gene murI (MMAR_4058), UniProt B2HQH3, EC 5.1.1.3
  L-glutamate = D-glutamate [RHEA:12813]
  Function: Provides the (R)-glutamate required for cell wall biosynthesis.
  Evidence for the pathway: by sequence model

Pathway: peptidoglycan biosynthesis (cell wall biogenesis) in Mycobacterium marinum (strain ATCC BAA-535 / M).
